selenate reductase (quinol) subunit B
KEGG ortholog K27875
Symbol: srdB
EC: 1.97.1.14

## Reactions catalysed
* p-Benzoquinone + Selenite + H2O + 2 H+ <=> Hydroquinone + Selenate (R13388)

## Pathways
* Selenocompound metabolism (map00450)

## Functional classification
* Enzymes > 1. Oxidoreductases > 1.97  Other oxidoreductases > 1.97.1  Sole sub-subclass for oxidoreductases that do not belong in the other subclasses > 1.97.1.14  selenate reductase (quinol)

## Cross-references
* COG: COG0437

## References
* Kuroda M et al. Molecular cloning and characterization of the srdBCA operon, encoding the respiratory selenate reductase complex, from the selenate-reducing bacterium Bacillus selenatarsenatis SF-1. J Bacteriol 193:2141-8 (2011) doi:10.1128/JB.01197-10
